Caption: Urine metabolic pathway visualization of rice bran group compared to control at 4 weeks. There were 8 metabolic pathway enrichment scores that show metabolites that are significantly different between the rice bran group and control at 4 weeks. Each metabolite was represented by a closed, colored node extending from a metabolic pathway node, which connects to a chemical class hexagonal node. A red node represents metabolites with significantly higher expression in rice bran group at 4 weeks compared to control group (p≤0 05). A dark blue node represents metabolites with significantly lower expression in rice bran group at 4 weeks when compared to control group. Nodes colored pink or light blue represent metabolites trending towards significance with higher expression in rice bran group at 4 weeks and lower expression at 4 weeks, respectively (0 05≤p≤ 0 1). Node size is proportional to fold-difference magnitude at week 4 for rice bran group compared to control group. Bolded metabolites indicate previously reported evidence for cancer chemoprevention.
Paper: Modulation of plasma and urine metabolome in colorectal cancer survivors consuming rice bran. Iman Zarei, et al. Integr Food Nutr Metab. 2019 May;6(3):10.15761/IFNM.1000252. PMC6687089, F4
Pathway figure: Urine metabolic pathway visualization of rice bran group compared to control at 4 weeks
